Periostin: biology and function in cancer
Periostin: biology and function in cancer. Shima Dorafshan, et al. Cancer Cell Int. 2022;22:315. PMC9555118, F4

GSCs secrete periostin and activate the αvβ3 integrin signaling pathway, which recruits M2 tumor-associated macrophages from the peripheral blood to the tumor microenvironment. Tumor progression is aided by TAMs (M2)

Candidate Mus musculus genes, from OCR of the figure and alias matching: Tme, Gsc, pn
